Peptidyl-diphthamide biosynthesis in Eremothecium gossypii (strain ATCC 10895 / CBS 109.51 / FGSC 9923 / NRRL Y-1056) (Yeast) (Ashbya gossypii)

Class: Protein modification

Member: NADH-cytochrome b5 reductase 1, gene CBR1 (ADL087W), UniProt Q75AL4, EC 1.6.2.2
  2 Fe(III)-[cytochrome b5] + NADH = 2 Fe(II)-[cytochrome b5] + NAD(+) + H(+) [RHEA:46680]
  2 Fe(3+)-[Dph3] + NADH => 2 Fe(2+)-[Dph3] + NAD(+) + H(+) [RHEA:71231]
  Cofactors: FAD
  Location: Mitochondrion outer membrane; Single-pass membrane protein
  Evidence for the pathway: by similarity
Member: 2-(3-amino-3-carboxypropyl)histidine synthase subunit 1, gene DPH1 (ADL229W), UniProt Q75AZ9, EC 2.5.1.108
  L-histidyl-[translation elongation factor 2] + S-adenosyl-L-methionine = 2-[(3S)-amino-3-carboxypropyl]-L-histidyl-[translation elongation factor 2] + S-methyl-5'-thioadenosine + H(+) [RHEA:36783]
  Cofactors: [4Fe-4S] cluster
  Location: Cytoplasm
Member: 2-(3-amino-3-carboxypropyl)histidine synthase subunit 2, gene DPH2 (AER097C), UniProt Q757B6
  Cofactors: [4Fe-4S] cluster
  Location: Cytoplasm
  Function: Required for the first step of diphthamide biosynthesis, a post-translational modification of histidine which occurs in elongation factor 2. DPH1 and DPH2 transfer a 3-amino-3-carboxypropyl (ACP) group from S-adenosyl-L-methionine (SAM) to a histidine residue, the reaction is assisted by a reduction system comprising DPH3 and a NADH-dependent reductase, predominantly CBR1 (By similarity). Facilitates the reduction of the catalytic iron-sulfur cluster found in the DPH1 subunit (By similarity).
  Evidence for the pathway: by similarity
Member: Diphthamide biosynthesis protein 3, gene DPH3 (AGR374C), UniProt Q74Z32
  [3Fe-4S](1+)-[protein] + Fe(2+)-[Dph3] = [3Fe-4S](0)-[protein] + Fe(3+)-[Dph3] [RHEA:71235]
  2 [3Fe-4S](0)-[protein] + 2 Fe(2+)-[Dph3] + NADH = 2 [4Fe-4S](1+)-[protein] + 2 [Dph3] + NAD(+) + H(+) [RHEA:71239]
  Cofactors: Fe(2+)
  Location: Cytoplasm. Nucleus
  Evidence for the pathway: by similarity
Member: Diphthamide biosynthesis protein 4, gene DPH4 (AFR639W), UniProt Q752D7
  Location: Cytoplasm. Nucleus
  Function: Required for the first step of diphthamide biosynthesis, the transfer of 3-amino-3-carboxypropyl from S-adenosyl-L-methionine to a histidine residue. Diphthamide is a post-translational modification of histidine which occurs in elongation factor 2 (By similarity).
Member: Diphthine methyl ester synthase, gene DPH5 (AFR123W), UniProt Q754E7, EC 2.1.1.314
  2-[(3S)-amino-3-carboxypropyl]-L-histidyl-[translation elongation factor 2] + 4 S-adenosyl-L-methionine = diphthine methyl ester-[translation elongation factor 2] + 4 S-adenosyl-L-homocysteine + 3 H(+) [RHEA:42652]
  Location: Cytoplasm
  Function: S-adenosyl-L-methionine-dependent methyltransferase that catalyzes four methylations of the modified target histidine residue in translation elongation factor 2 (EF-2), to form an intermediate called diphthine methyl ester. The four successive methylation reactions represent the second step of diphthamide biosynthesis.
